Text mining of the figure suggests these Homo sapiens genes: TRPC5, TRPC6, CDC42, RAC1, RHOA, APOL1, CLCF1, EPB41L5

Caption: Schematic representation of mechanical stress-related podocyte injury. Angiotensin II receptor 1 (AT1 R) upon stimulation causes increased intracellular calcium influx through transient receptor potential channel 6 (TRPC6), followed by increased calcineurin activity and increased degradation of synaptopodin, an actin-binding protein. Cytoskeletal rearrangements are controlled by Rho GTPases: cell division control protein 42 (CDC42), Rac family small GTPase 1 (RAC1), and Ras homolog family member A (RhoA). Mechanical stress is sensed and transmitted by B integrins to erythrocyte membrane protein band 4.1 like 5 (EPB41L5). EPB41L5 activates intracellular pathways which regulate the translation of proteins that influence RhoA activity and cytoskeletal rearrangement. Yes-associated protein (YAP) is a transcription co-regulator factor stimulated by EPBB41L5 activity. YAP nuclear translocation results in the translation of proteins that regulate podocyte Rho GTPase activity. Membrane proteins like TRPC5/6 also can directly regulate the activity of Rho GTPases, other membrane proteins may be also involved in Rho GTPase regulation (dashed arrows). Permeability factors (soluble urokinase plasminogen activator receptor, suPAR; hemopexin, HPX; and cardiotrophin-like cytokine factor 1, CLCF1) interfere with FA; in particular, suPAR binds and activates αvß3 B integrin, further modulating cytoskeleton rearrangements via CDC42 and RAC1. APOL1 expression increases the linking of suPAR. This figure was created with BioRender.com
Paper: The Spectrum of Minimal Change Disease/Focal Segmental Glomerulosclerosis: From Pathogenesis to Proteomic Biomarker Research. Yuriy Maslyennikov, et al. Int J Mol Sci. 2025 Mar;26(6). PMC11941885, F3
Pathway figure: Mechanical stress-related podocyte injury
